TLR4-mediated apoptosis induction by Helicobacter pylori HP0175
The Extracytoplasmic Protein Quality Control System in Pathogenic Campylobacterota: Its Role in Bacterial Virulence and Maintaining Cellular Envelope Proteostasis. Renata Godlewska, et al. Int J Mol Sci. 2025 Sep;26(17). PMC12428200, F5

TLR4-mediated apoptosis induction by Helicobacter pylori HP0175. H. pylori secretes the virulence factor HP0175, which binds to the host epithelial TLR4 receptor and triggers apoptosis via both extrinsic and intrinsic pathways. Extrinsic pathway: TLR4 signaling activates ASK1 and downstream p38 MAPK, promoting the activation of pro-CASP8 and pro-CASP9, ultimately resulting in CASP3 activation and cell death. (2) Intrinsic pathway—TLR4 activation leads to CASP8 activation, which cleaves Bid. This promotes permeabilization of the mitochondrial outer membrane, release of cytochrome c, and CASP3 activation, leading to cell apoptosis. Both pathways converge on CASP3, a key apoptotic executioner

Automatic matches of the figure's words to Homo sapiens gene names (unchecked): TLR4, BID, CASP8, CASP9, CASP3
